Curated chemical-gene interactions, Comparative Toxicogenomics Database
Organism: Mus musculus

Effects on cell and tissue processes:
- [Heroin affects fatty acid metabolic process] which results in decreased abundance of the compound, in Liver (PMID 36502556)

Compound: 16-hydroxy-5,8,11,14-eicosatetraenoic acid (MeSH C410424)
